Signaling pathways leading to gonadotropin-induced activation of MAPK3/1 in preovulatory follicles or cultured cumulus-oocyte complexes
Regulation of mitogen-activated protein kinase 3/1 activity during meiosis resumption in mammals. Radek PROCHAZKA, et al. J Reprod Dev. 2015 Dec;61(6):495-502. PMC4685214, F1

Signaling pathways leading to gonadotropin-induced activation of MAPK3/1 in preovulatory follicles or cultured cumulus-oocyte complexes. The pathways are activated by LH, in vivo or in vitro, in the model of whole-follicle cultures. In the follicles, LH-induced generation of EGF-like peptides (AREG, EREG) occurs in mural granulosa cells, and EGFR-related signaling may occur in both mural granulosa and cumulus cells. The depicted pathways were also identified in cultured cumulus-oocyte complexes stimulated by FSH. The gonadotropins bind to their receptors and activate G-proteins that ensure transduction of the signals to effector enzymes and kinases. The activation of MEK/MAPK upstream kinase (B-Raf, c-Raf) occurs via ligand- (AREG) or PKC/Src-induced transactivation of EGFR. Whether Src- or PI3K-mediated activation of Ras or Raf, passing by EGFR, exist in mammalian follicles, has yet to be confirmed. The prolonged activity of EGFR/MAPK3/1 observed in gonadotropin-stimulated granulosa and cumulus cells is maintained by regulatory feedback loops involving the production of PGE2 and signaling via PGE2R. This signaling involves a MAPK14 inhibitor-sensitive expression of EGF-like peptides, which bind to EGFR, and the activation of PI3K/AKT, the target of which needs to be specified. The resumption of oocyte meiosis is triggered by posttranscriptional mechanisms, comprising mainly phosphorylation/dephosphorylation events affecting the production and transport of cGMP in the cumulus-oocyte complex. However, a global change in the granulosa/cumulus cell transcriptomes is essential for successful completion of the maturation and ovulation processes. The transcription factors identified so far are depicted, as well as some of the genes participating in the regulation of granulosa/cumulus cell functions associated with oocyte maturation and cumulus expansion. The figure is predominantly based on studies curried out on rodent and pig models; some parts of the depicted pathway have been confirmed in other mammalian species.

Candidate Homo sapiens genes, from OCR of the figure and alias matching: FSHR, AREG, EREG, SRC, EGFR, MAPK14, PTGS2, MAPK3, MAPK1, CEBPB, NR5A2, CYP11A1, PGR, STAR, HAS2, PTX3, TNFAIP6
